A pathway in Homo sapiens.

Interactions:
- Glutamine => Glutamate + NH₄⁺ (catalysed by GLS2; Rhea 15890)
- NH₄⁺ + HCO₃⁻ => Carbamoyl-phosphate (catalysed by CPS1; Rhea 18030)
- Carbamoyl-phosphate is linked to Carbamoyl-phosphate
- Carbamoyl-phosphate + Ornithine => Citrulline (catalysed by OTC; Rhea 19514)
- Carbamoyl-phosphate + Aspartate => Carbamoylaspartate (catalysed by ACT; Rhea 20014)
- Carbamoylaspartate => Dihydroorotate (catalysed by DHO; Rhea 24298)
- Dihydroorotate is linked to Dihydroorotate (Translocation)
- Dihydroorotate => Orotate (catalysed by DHODH; linked disease: Dihydroorotate dehydrogenase deficiency; Rhea 13514)
- Dihydroorotate + CoQ10 => Orotate + CoQ10 - H2 (reduced) (catalysed by DHODH; linked disease: Dihydroorotate dehydrogenase deficiency; Rhea 28692)
- Orotate is linked to Orotate (Translocation)
- Orotate => OMP (also taking part, side not shown in the drawing: PRPP; catalysed by OPRT; Rhea 10382)
- OMP => UMP (also taking part, side not shown in the drawing: + PRPP; catalysed by OMPDC; Rhea 11597)
- OMP => Orotidine
- UMP => UDP (Rhea 24401)
- UMP => Uridine (catalysed by (UMPH1 (NT5C3A), UMPH2 (NT5C), UMPH); linked disease: Pyrimidine 5'-nucleotidase superactivity, Pyrimidine 5'-nucleotidase I deficiency; Rhea 29360)
- UDP => UTP (Rhea 25099)
- UDP => dUDP (catalysed by RR, RRM2B; linked disease: Mitochondrial ribonucleotide reductase subunit 2 deficiency; Type 8A; Type 8B; Rhea 28028; PMID 16376858)
- UTP => CTP (Rhea 30337)
- CTP => Cytidine (dashed line)
- CTP => CDP (Rhea 25239)
- Cytidine => Uridine (Rhea 16070)
- CDP => CMP (Rhea 11602)
- CMP => Cytidine (catalysed by (UMPH1 (NT5C3A), UMPH2 (NT5C), UMPH); linked disease: Pyrimidine 5'-nucleotidase superactivity, Pyrimidine 5'-nucleotidase I deficiency; Rhea 24676)
- Uridine => Uracil (Rhea 24389)
- Uracil => Dihydrouracil (catalysed by DPD (DPYD); linked disease: Dihydropyrimidine dehydrogenase deficiency; Rhea 20191)
- Dihydrouracil => N-Carbamoyl-beta-alanine (catalysed by DHP (DPYS); linked disease: Dihydropyrimidinase deficiency; Rhea 16122)
- N-Carbamoyl-beta-alanine => Beta-alanine (catalysed by UP (UPB1); linked disease: Beta-ureidopropionase deficiency; Rhea 11185)
- Beta-alanine => Malonate semialdehyde (catalysed by AKT, beta-alanine-pyruvate transaminase; linked disease: Hyper-beta-alaninemia)
- Malonate semialdehyde => Acetyl-CoA (catalysed by methylmalonate semialdehyde dehydrogenase)
- Glutamine + HCO₃⁻ => Carbamoyl-phosphate (catalysed by CPS2; Rhea 18634)
- CPS2 binds CAD-complex
- ACT binds CAD-complex
- DHO binds CAD-complex
- RRM2B -> RR (dashed line)
- CoQ10 -> [Riboflavin and CoQ disorders] (dashed line)
- OMPDC -> Orotic aciduria type II (dashed line)
- OMPDC binds UMPS-complex
- UMPS-complex -> Ortic aciduria type I (dashed line)
- OPRT binds UMPS-complex
- dUMP => dUDP (Rhea 30656)
- dUMP => dTMP (catalysed by TS (TYMS); Rhea 12105)
- dUMP => 2-Deoxyuridine (Rhea 28208)
- dTMP => Thymidine (Rhea 19131)
- Thymidine => dTMP (catalysed by TK2; linked disease: Thymidine kinase 2 deficiency; Rhea 19130; PMID 25030255)
- Thymidine => Thymine (catalysed by TP (TYMP); linked disease: Thymidine phosphorylase deficiency; Rhea 16038)
- Thymine => Dihydrothymine (catalysed by DPD (DPYD); linked disease: Dihydropyrimidine dehydrogenase deficiency; Rhea 28793)
- Dihydrothymine => N-Carbamyl-beta-aminoisobutyric acid (catalysed by DHP (DPYS); linked disease: Dihydropyrimidinase deficiency; Rhea 37336)
- N-Carbamyl-beta-aminoisobutyric acid => (S)-Beta-aminoisobutyrate (catalysed by UP (UPB1); linked disease: Beta-ureidopropionase deficiency; Rhea 37340)
- (S)-Beta-aminoisobutyrate => D-methylmalonate semialdehyde (catalysed by AGXT2; linked disease: Beta-aminoisobutyric Aciduria; Rhea 18394; PMID 30823446)
- D-methylmalonate semialdehyde => L-methylmalonate semialdehyde (PMID 30823446)
- D-methylmalonate semialdehyde => Propionyl-CoA (catalysed by MMSDH (ALDH6A1); Rhea 20805; PMID 30823446)
- L-methylmalonate semialdehyde => D-methylmalonate semialdehyde (PMID 30823446)
- L-methylmalonate semialdehyde => Propionyl-CoA (catalysed by ABAT; PMID 30823446)
- 2-Deoxyuridine => Uracil (catalysed by TP (TYMP); linked disease: Thymidine phosphorylase deficiency; Rhea 22825)
- L-BAIBA => L-methylmalonate semialdehyde
- L-Valine -> [Transamination and oxidative reactions]
- [Transamination and oxidative reactions] -> L-methylmalonate semialdehyde (PMID 30823446)

Genes and proteins (21): RRM1, UMPS, RRM2, ALDH6A1, RRM2B, TK2, OTC, DPYD, GLS2, NT5C3A, UPB1, CPS1, TYMS, AGXT2, TYMP, DHODH, CAD, DPYS, ACT, NT5C, ABAT

Metabolites: (S)-Beta-aminoisobutyrate, Glutamine, Orotate, UTP, Carbamoyl-phosphate, L-Valine, CoQ10, Thymidine, OMP, Acetyl-CoA, Aspartate, Carbamoylaspartate, CDP, N-Carbamoyl-beta-alanine, Uridine, CoQ10 - H2 (reduced), Ornithine, Dihydrouracil, Cytidine, Dihydrothymine, UMP, Citrulline, dUDP, Malonate semialdehyde, dUMP, D-methylmalonate semialdehyde, Uracil, CMP, Orotidine, N-Carbamyl-beta-aminoisobutyric acid, CTP, Beta-alanine, PRPP, UDP, Thymine, HCO₃⁻, 2-Deoxyuridine, dTMP, Dihydroorotate, + PRPP, Glutamate, NH₄⁺, L-BAIBA, L-methylmalonate semialdehyde, Propionyl-CoA

This is the pathway: Pyrimidine metabolism and related diseases
Homo sapiens pathway, WikiPathways WP4225
Classified as: dihydropyrimidine dehydrogenase deficiency; pyrimidine metabolic disorder; dihydropyrimidine dehydrogenase deficiency pathway; disease pathway; pyrimidine metabolic pathway; orotic aciduria 1 pathway; orotic aciduria; beta-ureidopropionase deficiency pathway; inborn error of purine-pyrimidine metabolism pathway

Overview of pyrimidine metabolism and related diseases. Pyrimidine metabolism is important for the synthesis of thymine, cytosine and uracil, some of the building blocks for DNA and RNA and they also have functions in signal transduction and energy transport. The pathway can be split up in 3 parts, one is the de novo synthesis of pyrimidines, starting with glutamine and ending at UMP. From here the UMP can either be used in the nucleic acid synthesis (up) or broken down to Beta-alanine or (S)-beta-aminoisobutyrate.
Disorders in the metabolism of pyrimidine are mostly caused by enzyme defects (highlighted in pink, one disease is depicted in orange, since there appears to be no clinical difference between type 2 and 1 of orotic aciduria, therefore researchers believe that type 2 does not exist officially). The clinical presentation of pyrimidine disorders is very diverse, because of the diversity in biological function. The severity of the disorder is determined by the severity of the defect and the function of the normal enzyme. 

Metabolic markers are highlighted in dark purple. Complexes mentioned in pathway are pictured in bottom left corner. The link to the Urea cycle is depicted for clarity.

This pathway was inspired by Chapter 41 of the book of Blau (ISBN 3642403360 (978-3642403361)).

Linked pathways: Urea cycle; Transamination and oxidative reactions; Riboflavin and CoQ disorders
Diagram labels: Legend; Disease; Metabolite; Metabolite marker; Protein; Pathway; Hyperammonemia; Conversion; Binding; Catalysis; Connection to disease; Subunit of; Mitochondrion; CAD-complex; UMPS-complex; RR-complex The two possible compositions; hypothesized
Notes on components:
- AKT: AKA beta-alanine-alpha-ketoglutarate transaminase; or beta-alanyl-alpha-ketoglutarate transaminase (AKT) [PMID:7936305]. No annotations found in UniProt related to this name
- (S)-Beta-aminoisobutyrate: aka (R)-3-amino-2-methylpropanoate; myokine, β-aminoisobutyric acid (BAIBA); D form of β-aminoisobutyric acid (D-BAIBA)
- (S)-Beta-aminoisobutyrate: Zwitterion needed for conversion to take place
- Glutamine: Zwitterion needed for conversion to take place
- UTP: (4-) charge needed for conversion to take place
- Carbamoyl-phosphate: (2-) charge needed for conversion to take place
- OMP: Orotidylic acid
- OMP: (3-) charge needed for conversion to take place
- Aspartate: (1-) charge needed for conversion to take place
- Carbamoylaspartate: aka N-carbamoyl-L-aspartate
- Carbamoylaspartate: (2-) charge needed for conversion to take place
- CDP: (3-) charge needed for conversion to take place
- UMPH1 (NT5C3A): Enzymes and reactions added with info from https://www.omim.org/entry/606224
- N-Carbamoyl-beta-alanine: aka 3-(carbamoylamino)propanoate
- Ornithine: (1) charge needed for conversion to take place
- UMP: (2-) charge needed for conversion to take place
- Citrulline: Zwitterion needed for conversion to take place
- dUDP: (3-) charge needed for conversion to take place
- Malonate semialdehyde: AKA Beta-ketopropionate
- Malonate semialdehyde: Annotated without knowledge of R/S configuration
- dUMP: (2-) charge needed for conversion to take place
- D-methylmalonate semialdehyde: methylmalonate semialdehyde aka 2-Methyl-3-oxopropanoic acid aka 2-methyl-3-oxopropanoate
- D-methylmalonate semialdehyde: D configuration == R-annotation in ChEBI
- CMP: (2-) charge needed for conversion to take place
- N-Carbamyl-beta-aminoisobutyric acid: aka 3-(carbamoylamino)-2-methylpropanoate
- N-Carbamyl-beta-aminoisobutyric acid: (1-) charge needed for conversion to take place
- CTP: (4-) charge needed for conversion to take place
- Beta-alanine: Zwitterion needed for conversion to take place
- UDP: (3-) charge needed for conversion to take place
- dTMP: (2-) charge needed for conversion to take place
- UMPH2 (NT5C): Enzymes and reactions added with info from https://www.omim.org/entry/606224
- UMPH: Enzymes and reactions added with info from https://www.omim.org/entry/606224
- Glutamate: (1-) charge needed for conversion to take place
- L-BAIBA: L form of β-aminoisobutyric acid (BAIBA)
- L-methylmalonate semialdehyde: methylmalonate semialdehyde aka 2-Methyl-3-oxopropanoic acid aka 2-methyl-3-oxopropanoate
- L-methylmalonate semialdehyde: L configuration == S-annotation in ChEBI
Literature for components:
- (S)-Beta-aminoisobutyrate: PMID 30823446
- MMSDH (ALDH6A1): PMID 10989432, 30823446
- L-Valine: PMID 30823446
- AGXT2: PMID 30823446
- D-methylmalonate semialdehyde: PMID 30823446
- L-BAIBA: PMID 30823446
- L-methylmalonate semialdehyde: PMID 30823446
- Propionyl-CoA: PMID 30823446
- ABAT: PMID 30823446
References:
- Shanti Balasubramaniam et al. (2014) Inborn errors of pyrimidine metabolism: clinical update and therapy Journal of Inherited Metabolic Disease. PMID 25030255
- Qiu W et al. (2006) Characterization of enzymatic properties of human ribonucleotide reductase holoenzyme reconstituted in vitro from hRRM1, hRRM2, and p53R2 subunits. . PMID 16376858
- Natalia Y. Kedishvili et al. (2007) Mammalian Methylmalonate-Semialdehyde Dehydrogenase Methods Enzymol.. PMID 10989432
- Blau, N. et al. (2014) Physician's Guide to the Diagnosis, Treatment, and Follow-Up of Inherited Metabolic Diseases, Chapter 41 ISBN 978-3-642-40337-8. ISBN 9783642403361
- J J Higgins et al. (1994) Pyridoxine-responsive hyper-beta-alaninemia associated with Cohen's syndrome Neurology. PMID 7936305
- van Kuilenburg AB (2004) Dihydropyrimidine dehydrogenase and the efficacy and toxicity of 5-fluorouracil Eur J Cancer. PMID 15093568
- Assmann B et al. (2006) Clinical findings and a therapeutic trial in the first patient with beta-ureidopropionase deficiency Neuropediatrics. PMID 16541364
- Dmitrii A Tanianskii et al. (2019) Beta-Aminoisobutyric Acid as a Novel Regulator of Carbohydrate and Lipid Metabolism Nutrients. PMID 30823446
- Kaymak I et al. (2020) Mevalonate Pathway Provides Ubiquinone to Maintain Pyrimidine Synthesis and Survival in p53-Deficient Cancer Cells Exposed to Metabolic Stress. Cancer Res. PMID 31744820